poly(ribitol-phosphate) beta-glucosyltransferase
Rhea reaction RHEA:10068

Enzyme classification: EC 2.4.1.53, poly(ribitol-phosphate) beta-glucosyltransferase
Equation: 4-O-[(D-ribitylphospho)(n)-D-ribitylphospho-(2R)-glycerylphospho]-N-acetyl-beta-D-mannosaminyl-(1->4)-N-acetyl-alpha-D-glucosaminyl di-trans,octa-cis-undecaprenyl diphosphate + n UDP-alpha-D-glucose = 4-O-[(2-beta-D-glucosyl-D-ribitylphospho)(n)-D-ribitylphospho-(2R)-glycerylphospho]-N-acetyl-beta-D-mannosaminyl-(1->4)-N-acetyl-alpha-D-glucosaminyl di-trans,octa-cis-undecaprenyl diphosphate + n UDP + n H(+)
Left side:
- 4-O-[(D-ribitylphospho)(n)-D-ribitylphospho-(2R)-glycerylphospho]-N-acetyl-beta-D-mannosaminyl-(1->4)-N-acetyl-alpha-D-glucosaminyl di-trans,octa-cis-undecaprenyl diphosphate: POLYMER:12833; formula C79H132N2O29P4(C5H10O7P)n, charge (-4)(-1)n; polymer of CHEBI:133894
- n x UDP-alpha-D-glucose [UDP-α-D-glucose(2−)]: CHEBI:58885; formula C15H22N2O17P2, charge -2; SMILES O=c1ccn([C@@H]2O[C@H](COP(=O)([O-])OP(=O)([O-])O[C@H]3O[C@H](CO)[C@@H](O)[C@H](O)[C@H]3O)[C@@H](O)[C@H]2O)c(=O)[nH]1
Right side:
- 4-O-[(2-beta-D-glucosyl-D-ribitylphospho)(n)-D-ribitylphospho-(2R)-glycerylphospho]-N-acetyl-beta-D-mannosaminyl-(1->4)-N-acetyl-alpha-D-glucosaminyl di-trans,octa-cis-undecaprenyl diphosphate: POLYMER:14260; formula C79H132N2O29P4(C11H20O12P)n, charge (-4)(-1)n; polymer of CHEBI:139149
- n x UDP [UDP(3−)]: CHEBI:58223; formula C9H11N2O12P2, charge -3; SMILES O=c1ccn([C@@H]2O[C@H](COP(=O)([O-])OP(=O)([O-])[O-])[C@@H](O)[C@H]2O)c(=O)[nH]1
- n x H(+) [hydron]: CHEBI:15378; formula H, charge 1; SMILES [H+]
Status: approved, chemically balanced.
Gene Ontology function: GO:0047266 poly(ribitol-phosphate) beta-glucosyltransferase activity
Cross-references: MetaCyc RXN-18017; KEGG R12036

Enzymes curated in Swiss-Prot (1 proteins, 1 organisms):
- Bacillus spizizenii (strain ATCC 23059 / NRRL B-14472 / W23) (Bacillus subtilis subsp. spizizenii): tarQ, Poly(ribitol-phosphate) beta-glucosyltransferase (E0U4V7; experimental; PMID:23027967)

Literature: PMID:23027967
